Pathway figure: From Krebs to Clinic: Glutamine Metabolism to Cancer Therapy
Paper: From Krebs to Clinic: Glutamine Metabolism to Cancer Therapy. Brian J. Altman, et al. Nat Rev Cancer. ;16(10):619-634. PMC5484415, F7
Candidate Homo sapiens genes, from OCR of the figure and alias matching: GLS, MTOR, MYC

Caption: Glutamate can be converted by one of two different pathways into α-ketoglutarate (α-KG), and the choice of which pathway is influenced both by oncogene input and cell proliferation and metabolic state. GLS, kidney-type glutaminase; GLS2, liver-type glutaminase; GLUD, glutamate dehydrogenase; ISR, integrated stress response; ROS, reactive oxygen species.
